Pathway figure: The signaling pathway initiated by estrogen in MCF-7 cells
Paper: Ultrasound-targeted microbubble destruction of calcium channel subunit α 1D siRNA inhibits breast cancer via G protein-coupled receptor 30. Yanlei Ji, et al. Oncol Rep. 2016 Oct;36(4):1886-1892. PMC5022872, F5
Possible Homo sapiens genes, matched automatically to the figure's text: MAPK1, GPER1, CACNA1D, MAPK3

Caption: The signaling pathway initiated by estrogen in MCF-7 cells. Estrogen upregulated the expression of Cav1.3 through the membrane GPR30. The activation of Cav1.3 promoted the Ca2+ influx, then the increase of Ca2+ induced the expression of p-ERK1/2 pathway to initiate the cell proliferation.
